Pathway: tetrahydrofolate interconversion
Organism: Shewanella loihica (strain ATCC BAA-1088 / PV-4)

Class: One-carbon metabolism

Member: Formate--tetrahydrofolate ligase, gene fhs (Shew_0443), UniProt A3QA17, EC 6.3.4.3
  (6S)-5,6,7,8-tetrahydrofolate + formate + ATP = (6R)-10-formyltetrahydrofolate + ADP + phosphate [RHEA:20221]
  Evidence for the pathway: by sequence model
Member: Bifunctional protein FolD, gene folD (Shew_2510), UniProt A3QFX8, EC 1.5.1.5, 3.5.4.9
  (6R)-5,10-methylene-5,6,7,8-tetrahydrofolate + NADP(+) = (6R)-5,10-methenyltetrahydrofolate + NADPH [RHEA:22812]
  (6R)-5,10-methenyltetrahydrofolate + H2O = (6R)-10-formyltetrahydrofolate + H(+) [RHEA:23700]
  Evidence for the pathway: by sequence model
Member: Serine hydroxymethyltransferase, gene glyA (Shew_1185), UniProt A3QC57, EC 2.1.2.1
  (6R)-5,10-methylene-5,6,7,8-tetrahydrofolate + glycine + H2O = (6S)-5,6,7,8-tetrahydrofolate + L-serine [RHEA:15481]
  Cofactors: pyridoxal 5'-phosphate
  Location: Cytoplasm
  Evidence for the pathway: by sequence model
